MNXR157434: reaction in the MetaNetX namespace

Reaction: Rubredoxin oxidized + NADPH = Rubredoxin reduced + NADP(+)
Not balanced or not checked.
Compounds:
- Rubredoxin oxidized (MNXM147609; biggM:rdxo)
- NADPH (MNXM738702; chebi:57783), C21H26N7O17P3, charge -4, SMILES NC(=O)C1=CN([C@@H]2O[C@H](COP(=O)([O-])OP(=O)([O-])OC[C@H]3O[C@@H](N4C=NC5=C4N=CN=C5N)[C@H](OP(=O)([O-])[O-])[C@@H]3O)[C@@H](O)[C@H]2O)C=CC1
- Rubredoxin reduced (MNXM147610; biggM:rdxr)
- NADP(+) (MNXM5; chebi:58349), C21H25N7O17P3, charge -3, SMILES NC(=O)C1=CC=C[N+]([C@@H]2O[C@H](COP(=O)([O-])OP(=O)([O-])OC[C@H]3O[C@@H](N4C=NC5=C4N=CN=C5N)[C@H](OP(=O)([O-])[O-])[C@@H]3O)[C@@H](O)[C@H]2O)=C1

The same reaction in each source database:
- BiGG FDR: H+ + Nicotinamide adenine dinucleotide phosphate + Rubredoxin reduced = Nicotinamide adenine dinucleotide phosphate - reduced + Rubredoxin oxidized
